RHEA:66000: [methyl-Co(III) glycine betaine-specific corrinoid protein]--tetrahydrofolate methyltransferase

Enzyme classification: EC 2.1.1.378, [methyl-Co(III) glycine betaine-specific corrinoid protein]--tetrahydrofolate methyltransferase
Equation: methyl-Co(III)-[glycine betaine-specific corrinoid protein] + (6S)-5,6,7,8-tetrahydrofolate = Co(I)-[glycine betaine-specific corrinoid protein] + (6S)-5-methyl-5,6,7,8-tetrahydrofolate + H(+)
Left side:
- methyl-Co(III)-[glycine betaine-specific corrinoid protein]: GENERIC:16948; reactive part methyl-Co(III) (CHEBI:85035)
- (6S)-5,6,7,8-tetrahydrofolate [(6S)-5,6,7,8-tetrahydrofolate(2−)]: CHEBI:57453; formula C19H21N7O6, charge -2; SMILES Nc1nc2c(c(=O)[nH]1)N[C@@H](CNc1ccc(C(=O)N[C@@H](CCC(=O)[O-])C(=O)[O-])cc1)CN2
Right side:
- Co(I)-[glycine betaine-specific corrinoid protein]: GENERIC:16947; reactive part Co(+) (CHEBI:85033)
- (6S)-5-methyl-5,6,7,8-tetrahydrofolate [(6S)-5-methyltetrahydrofolate(2−)]: CHEBI:18608; formula C20H23N7O6, charge -2; SMILES CN1c2c(nc(N)[nH]c2=O)NC[C@@H]1CNc1ccc(C(=O)N[C@@H](CCC(=O)[O-])C(=O)[O-])cc1
- H(+) [hydron]: CHEBI:15378; formula H, charge 1; SMILES [H+]
Reaction SMILES (left to right): C[Co+2].NC1=NC2=C(N[C@@H](CNC3=CC=C(C(=O)N[C@@H](CCC(=O)[O-])C(=O)[O-])C=C3)CN2)C(=O)N1>>[Co+].CN1C2=C(N=C(N)NC2=O)NC[C@@H]1CNC1=CC=C(C(=O)N[C@@H](CCC(=O)[O-])C(=O)[O-])C=C1.[H+]
Status: approved, chemically balanced.
Cross-references: MetaCyc RXN-21058; KEGG R02289
Comment: As the precise nature of the cobalamin present in the corrinoid protein is not known, it has not been included in the reactive part of the macromolecule.

Enzymes curated in Swiss-Prot (1 proteins, 1 organisms):
- Desulfitobacterium hafniense (strain Y51): mtgA, [methyl-Co(III) glycine betaine-specific corrinoid protein]--tetrahydrofolate methyltransferase (Q24SP6; experimental; PMID:25313086)

Literature: PMID:31787957, PMID:25313086
